Regulon: BioQ regulon
Organism: Rhodococcus opacus B4
Source: RegPrecise 3
Regulator type: Transcription factor
Regulation mode: repressor
Size: 14 genes in 6 operons
Method: comparative genomics reconstruction; positions are relative to the first gene's start codon
Biological process: Biotin biosynthesis
Effector: Biotin
Regulator family: TetR
Regulator locus tag: ROP_07710
Regulog: BioQ - Actinomycetales

Regulated operons:
Operon bioY-ROP_52970-ROP_52980
  Site: CTTGAACGTCGTTCAAG at -38 (score 5.4)
  bioY (ROP_52960): Substrate-specific component BioY of biotin ECF transporter
  ROP_52970: hypothetical protein
  ROP_52980: probable beta-ketoadipyl-CoA thiolase
Operon bioY-ROP_53010-ROP_53020-bioM-bioN-ROP_53050
  Site: CTTGAACGTCGTTCAAG at -38 (score 5.4)
  bioY (ROP_53000): Substrate-specific component BioY of biotin ECF transporter
  ROP_53010: hypothetical protein
  ROP_53020: acetyl-CoA acetyltransferase
  bioM (ROP_53030): ATPase component BioM of energizing module of biotin ECF transporter
  bioN (ROP_53040): Transmembrane component BioN of energizing module of biotin ECF transporter
  ROP_53050: putative acid--CoA ligase
Operon bioF-bioD
  Site: GTTGAACACCGTTCAAG at -24 (score 5.7)
  bioF (ROP_07820): 8-amino-7-oxononanoate synthase
  bioD (ROP_07810): dethiobiotin synthetase
Operon bioA
  Site: CTTGAACGGTGTTCAAC at -41 (score 5.7)
  bioA (ROP_07830): adenosylmethionine-8-amino-7-oxononanoate aminotransferase
Operon bioQ
  Sites: ATTGAACACCGTACAAG at -99 (score 5.4); GTTGAACGGTGTTCACG at -83 (score 5.3)
  bioQ (ROP_07710): biotin repressor, TetR family
Operon bioB
  Sites: CGTGAACACCGTTCAAC at -88 (score 5.3); CTTGTACGGTGTTCAAT at -72 (score 5.4)
  bioB (ROP_07700): biotin synthase
